Wdr46: innate immunity interactions
Curated in InnateDB. Organism: Mus musculus.

Eed physically associates with Wdr46 (physical association). coimmunoprecipitation, stem cell, embryo, PMID 24457600